indole-3-glycolate (cpd27283) in ModelSEED biochemistry

formula C10H8NO3, charge -1, mass 191.0; SMILES O=C([O-])[C@H](O)c1c[nH]c2ccccc12; InChIKey DJFPJDMKYOGJGU-SECBINFHSA-M

Synonyms: (2R)-2-hydroxy-2-(indol-3-yl)acetate; 2-hydroxy-2-(1H-indol-3-yl)acetate

MetaCyc INDOLE-3-GLYCOLATE

Formed in:
- O2 + 2 H+ + Indoleacetate => H2O + indole-3-glycolate (rxn24072, EC 1.13.99.3)
- H2O + 3-Indoleglycolaldehyde + Acceptor <=> H+ + Donor-H2 + indole-3-glycolate (rxn24077, EC 1.2.1.5)
- O2 + Indoleacetate + Donor-H2 <=> H2O + Acceptor + indole-3-glycolate (rxn47947)
- H2O + O2 + Indoleacetate => H2O2 + indole-3-glycolate (rxn58805)
- H2O + 2-[(3Z)-indol-3-ylidene]acetate => indole-3-glycolate (rxn59106)
Consumed in:
- indole-3-glycolate => 2 H+ + indole-3-glyoxylate (rxn24076, EC 1.13.99.3)
- Acceptor + indole-3-glycolate <=> Donor-H2 + indole-3-glyoxylate (rxn41397)
- O2 + indole-3-glycolate => H2O2 + indole-3-glyoxylate (rxn59050)